Pathway figure: Phosphoproteomics Reveals Regulation of Secondary Metabolites in Mahonia bealei Exposed to Ultraviolet-B Radiation
Paper: Phosphoproteomics Reveals Regulation of Secondary Metabolites in Mahonia bealei Exposed to Ultraviolet-B Radiation. Amin Liu, et al. Front Plant Sci. 2021;12:794906. PMC8787227, F4
Text mining of the figure suggests these Homo sapiens genes: BAK1, BIN2

Caption: Changes of proteins in plant hormone signal transduction and MAPK signaling pathway in response to the UV-B treatments. The pathways are drawn based on the KEGG database. SNRK2, serine/threonine-protein kinase SRK2; CTR, serine/threonine-protein kinase CTR1; NDK, nucleoside-diphosphate kinase; MPK: mitogen-activated protein kinase; DWF1, Delta24-sterol reductase; BSK, BR-signaling kinase; BIN2, protein brassinosteroid insensitive 2; BZR1/2, brassinosteroid resistant 1/2.
